9-methoxy-N(2)-methylellipticinium
Rattus norvegicus, Comparative Toxicogenomics Database, MeSH C091664

Effects on cell and tissue processes:
- 9-methoxy-N(2)-methylellipticinium results in increased positive regulation of cell death, in Brain (PMID 9215992)
- Dopamine Uptake Inhibitors inhibits the reaction [9-methoxy-N(2)-methylellipticinium results in increased positive regulation of cell death], in Brain (PMID 9215992)
- Metyrapone inhibits the reaction [9-methoxy-N(2)-methylellipticinium results in increased positive regulation of cell death], in Brain (PMID 9215992)
- Phenobarbital promotes the reaction [9-methoxy-N(2)-methylellipticinium results in increased positive regulation of cell death], in Brain (PMID 9215992)
- Piperonyl Butoxide inhibits the reaction [9-methoxy-N(2)-methylellipticinium results in increased positive regulation of cell death], in Brain (PMID 9215992)
- Reserpine inhibits the reaction [9-methoxy-N(2)-methylellipticinium results in increased positive regulation of cell death], in Brain (PMID 9215992)
- Selective Serotonin Reuptake Inhibitors inhibits the reaction [9-methoxy-N(2)-methylellipticinium results in increased positive regulation of cell death], in Brain (PMID 9215992)
